NifB-with-K-cluster (cpd37095) in ModelSEED biochemistry

formula C6H11Fe8N2O2R4S10, charge -5; SMILES *N[C@@H](C[S][Fe]12[S-]3->[Fe]4[S-]->1->[Fe]1<-[S-]->2[Fe]<-3[SH]41)C(=O)**[NH2+][C@@H](C[S][Fe]12[S-]3->[Fe]4[S-]->1->[Fe]1<-[S-]->2[Fe]<-3[SH]41)C(*)=O

Synonyms: a NifB protein with a K-cluster

MetaCyc NifB-with-K-cluster

Formed in:
- 2 4Fe-4S + NifB <=> H+ + NifB-with-K-cluster (rxn44593)
Consumed in:
- 2 S-Adenosyl-L-methionine + H+ + Reduced-ferredoxins + Sulfurated-Sulfur-Acceptors + NifB-with-K-cluster <=> S-Adenosyl-homocysteine + L-Methionine + 5'-Deoxyadenosine + Oxidized-ferredoxins + Unsulfurated-Sulfur-Acceptors + NifB-with-L-cluster (rxn45743)
- 2 S-Adenosyl-L-methionine + H+ + Oxidized-ferredoxins + Sulfurated-Sulfur-Acceptors + NifB-with-K-cluster <=> S-Adenosyl-homocysteine + L-Methionine + 5'-Deoxyadenosine + Reduced-ferredoxins + Unsulfurated-Sulfur-Acceptors + NifB-with-L-cluster (rxn57196)